Crosstalk between AhR and Nrf2 pathways in the regulation of inflammation and oxidative stress
Achillea erba-rotta subsp. moschata (Wulfen) I. Richardson Modulates Inflammatory and Antioxidant Pathways in Brain Endothelial and Microglial Cells. Benedetta Mercuriali, et al. Pharmaceuticals (Basel). 2026 Jun;19(6). PMC13304942, F8

Crosstalk between AhR and Nrf2 pathways in the regulation of inflammation and oxidative stress. Schematic representation of AhR and Nrf2 signalling pathways and their convergent activation in response to oxidative stress. Upon ROS generation, AhR translocates to the nucleus and binds to xenobiotic response elements (XRE), inducing expression of detoxification enzymes. Concurrently, Nrf2 translocates to the nucleus and binds to antioxidant response elements (ARE), activating transcription of antioxidant genes. The pathways exhibit ROS-mediated signalling (dashed arrows), converging to produce a combined cellular response characterised by integrated anti-inflammatory and antioxidant effects that result in neuroprotection. This dual pathway activation represents a central mechanism of action for A. erba-rotta subsp. moschata phytochemicals in brain cell models. Created in BioRender. Mercuriali, B. (2026); https://app.biorender.com/illustrations/695a8cdd335332a3149ae2ca accessed on 13 April 2026

Possible Homo sapiens genes, matched automatically to the figure's text: AHR, AIP, ARNT, CYP1A1, CYP1A2, KEAP1, SOD1
